Interplay between oxidative stress, lipid intermediates, inflammation, and insulin resistance in obese adipocytes
The Interplay Between Oxidative Stress and Lipid Composition in Obesity-Induced Inflammation: Antioxidants as Therapeutic Agents in Metabolic Diseases. Mariló Olivares-Vicente, et al. Int J Mol Sci. 2025 Sep;26(17). PMC12428807, F3

The interplay between oxidative stress, lipid intermediates, inflammation, and insulin resistance in obese adipocytes. In hypertrophic adipocytes, chronic excess of SFAs and glucose induces mitochondrial dysfunction, NOX4 overactivation, and ERE, collectively promoting ROS production. ROS trigger inflammatory signaling pathways, including NF-κB, MAPKs (ERK, JNK, p38), and NLRP3 inflammasome, leading to the increased expression of pro-inflammatory cytokines (IL-1β, IL-6, TNF-α) and chemokines (MCP-1) and impaired insulin signaling through IRS-1 inhibition. These processes contribute to low-grade chronic inflammation and insulin resistance. Additionally, alterations in adipocyte lipid composition, including triglyceride accumulation and increased saturation of membrane phospholipids, enhance lipid peroxidation, generating intermediates such as 4-HNE that activate NF-κB, reduce adiponectin secretion, and stimulate HSL, increasing fatty acid release, which further amplifies inflammation. TNF-α and palmitic acid promote ceramide accumulation via sphingomyelinase activation and TLR4-NF-κB signaling, respectively. Ceramides worsen mitochondrial dysfunction, impair lipolysis, and inhibit insulin signaling via PKCζ. Meanwhile, antioxidant plasmalogens are depleted as oxidative stress overwhelms protective mechanisms, reinforcing metabolic and inflammatory dysfunction. Arrows with a pointed tip indicate activation or induction of the target pathway or molecule, whereas arrows with a flat end indicate inhibition or suppression of the target. 4-HNE, 4-hydroxynonenal; AKT, protein kinase B; CD36, cluster of differentiation 36; ERK, extracellular signal-regulated kinase; ERS, endoplasmic reticulum stress; GLUT4, glucose transporter type 4; HSL, hormone-sensitive lipase; IL, interleukin; IR, insulin receptor; IRS-1, insulin receptor substrate-1; JNK, c-Jun N-terminal kinase; LPS, lipopolysaccharide; MAPK, mitogen-activated protein kinase; MCP-1, monocyte chemoattractant protein-1; NF-κB, nuclear factor kappa B; NOX4, NADPH oxidase 4; NLRP3, nucleotide-binding domain, leucine-rich-containing family, pyrin domain-containing-3; PC-PUFA, polyunsaturated phosphatidylcholine; PI3K, phosphoinositide 3-kinase; PKCζ, protein kinase C zeta; ROS, reactive oxygen species; SFAs, saturated fatty acids; Smase, sphingomyelinase; TG-PUFA, polyunsaturated triglyceride; TLR4, Toll-like receptor 4; TNF-α, tumor necrosis factor-alpha

Candidate Homo sapiens genes, from OCR of the figure and alias matching: CD36, NOX4, NLRP3, IL6, TNF, TLR4, IRS1
